# Phosphoadenosine phosphosulfate reductase (cysH, b2762, UniProt P17854); also called 3'-phosphoadenylylsulfate reductase, PAPS reductase, thioredoxin dependent, PAPS sulfotransferase, PAdoPS reductase

Organism: Escherichia coli K-12 MG1655
EC: 1.8.4.8
Location: Cytoplasm
General function: Involved in phosphoadenylyl-sulfate reductase (thioredoxin) activity
Specific function: Reduction of activated sulfate into sulfite

## Reactions
Thioredoxin + Phosphoadenosine phosphosulfate + Thioredoxin disulfide <=> Thioredoxin disulfide + Sulfite + Adenosine 3',5'-diphosphate + Thioredoxin
Phosphoadenosine phosphosulfate + reduced thioredoxin => Sulfite + 2 Hydrogen ion + Adenosine 3',5'-diphosphate + 2 oxidized thioredoxin
Phosphoadenosine phosphosulfate + reduced thioredoxin => Sulfite + oxidized thioredoxin + Hydrogen ion + Adenosine 3',5'-diphosphate
Phosphoadenosine phosphosulfate + Reduced Thioredoxin => 2 Hydrogen ion + Adenosine 3',5'-diphosphate + Sulfite + Oxidized Thioredoxin
Adenosine 3',5'-diphosphate + Sulfite + thioredoxin disulfide => Phosphoadenosine phosphosulfate + thioredoxin

## Pathways
Sulfur metabolism (PW000922); cysteine biosynthesis (PW000800); sulfur metabolism (butanesulfonate) (PW000923); sulfur metabolism (ethanesulfonate) (PW000925); sulfur metabolism (isethionate) (PW000926); sulfur metabolism (methanesulfonate) (PW000927); sulfur metabolism (propanesulfonate) (PW000924)

## Metabolites
Adenosine 3',5'-diphosphate; Hydrogen ion; Phosphoadenosine phosphosulfate; Sulfite; Thioredoxin

## Gene Ontology
Function: catalytic activity; oxidoreductase activity; oxidoreductase activity, acting on a sulfur group of donors; oxidoreductase activity, acting on a sulfur group of donors, disulfide as acceptor; phosphoadenylyl-sulfate reductase (thioredoxin) activity
Process: cellular amino acid and derivative metabolic process; cellular amino acid metabolic process; cellular metabolic process; cysteine biosynthetic process; metabolic process; oxidation reduction; sulfate assimilation; sulfate assimilation, phosphoadenylyl sulfate reduction by phosphoadenylyl-sulfate reductase (thioredoxin); sulfur amino acid biosynthetic process; sulfur amino acid metabolic process; sulfur metabolic process

## References
PMID 7588765, PMID 9278503, PMID 16738553, PMID 2404794, PMID 2005873, PMID 2670946, PMID 9261082